Target family: Neuropeptide S receptor
Class: G protein-coupled receptor

Members:
- NPS receptor: NPSR1 (neuropeptide S receptor 1)